small nucleolar RNA SNORA28
KEGG ortholog K26334
Symbol: SNORA28, ACA28

## Genes in model organisms
* Homo sapiens (human): SNORA28
* Mus musculus (house mouse): Snora28
* Drosophila melanogaster (fruit fly): Dmel_CR33765, Dmel_CR34551, Dmel_CR34553, Dmel_CR34555
* Rattus norvegicus (rat): Snora28
